Compound: Chloral
KEGG compound C14866
Also called: Trichloroacetaldehyde

[Properties]
* Formula: C2HCl3O
* Exact mass: 145.9093
* Mol weight: 147.38

[Reactions]
* Trichloroethene + NADPH + Oxygen + H+ <=> Chloral + NADP+ + H2O (R07099, EC 1.14.14.1, 1.14.14.-)
* Chloral + H2O <=> Chloral hydrate (R07101)
* Trichloroethene <=> Chloral (R09146, EC 1.14.-.-)
* Trichloroethanol <=> Chloral (R09149, EC 1.1.-.-)
* Chloral <=> Trichloroacetate (R09150, EC 1.1.-.-)

[Pathways]
* Chloroalkane and chloroalkene degradation (map00625)
* Metabolism of xenobiotics by cytochrome P450 (map00980)
* Microbial metabolism in diverse environments (map01120)

[Cross-references]
* CAS: 75-87-6
* PubChem: 17395864
* ChEBI: 48814
* PDB-CCD: CLX[PDBj]
* NIKKAJI: J1.469I
